Pathway figure: Key Figure
Paper: Integrins Control Vesicular Trafficking; New Tricks for Old Dogs. Martijn A. Nolte, et al. Trends Biochem Sci. 2021 Feb;46(2):124-137. PMC7531435, F1
Candidate Homo sapiens genes, from OCR of the figure and alias matching: RHO, KIF21A, TH

Caption: Key Figure. Integrins Promote Exocytosis of Biosynthetic and Secretory Vesicles.Integrins connect to the actin cytoskeleton via talin and remodel actin filaments via Rho GTPases, formins, and other proteins. Integrins also connect to microtubules via a complex of proteins, called the cortical microtubule stabilizing complex (CMSC) []. In this way, integrin adhesion sites are linked to the exocytic machinery, consisting of Rab GTPases, their effectors, and motor proteins. This machinery ensures the outward traffic of Golgi-derived vesicles carrying newly synthesized proteins (biosynthetic pathway), as well as secretory vesicles, which store proteins that are released in response to a specific cue (regulated secretion). Localized exocytosis of newly synthesized proteins occurs near integrin-controlled adhesion complexes [,,] and is directed from the Golgi by guanine nucleotide exchange factor (GEF)-H1, an activator of RhoA that is associated with microtubules []. Abbreviations: CLASP, cytoplasmic linker associated protein; EB1, end-binding protein 1; ECM, extracellular matrix; ELKS, protein rich in amino acids E,L,K, and S; KANK, KN motif, and ankyrin repeat domain-containing; KIF21A, kinesin family member 21A.
